# N-acetylglucosaminyltransferase
KEGG ortholog K20582
Symbol: livF, parF
EC: 2.4.1.-

Reactions catalysed:
UDP-N-acetyl-alpha-D-glucosamine + 5-Ribosylparomamine <=> UDP + 2'''-N-Acetyl-6'''-deamino-6'''-hydroxyparomomycin II (R11282)

Pathways:
Neomycin, kanamycin and gentamicin biosynthesis (map00524)
Biosynthesis of secondary metabolites (map01110)

Cross-references:
COG: COG0438
CAZy: GT4

References:
Clausnitzer D et al. The oxidoreductases LivQ and NeoQ are responsible for the different 6'-modifications in the aminoglycosides lividomycin and neomycin. J Appl Microbiol 111:642-51 (2011) doi:10.1111/j.1365-2672.2011.05082.x
